MNXR143839: dTDP-(2R,6S)-6-hydroxy-2-methyl-3-oxo-3,6-dihydro-2H-pyran-4-olate 3-ketoreductase (dTDP-4-dehydro-2,6-dideoxy-alpha-D-allose-forming)

Reaction: dTDP-4-oxo-2,6-dideoxy-D-allose + NAD(P) = NAD(P)H + dTDP-2,6-dideoxy-D-glycero-hex-2-enos-4-ulose
Not balanced or not checked.
Compounds:
- dTDP-4-oxo-2,6-dideoxy-D-allose (MNXM11453; chebi:29722), C16H24N2O14P2, charge 0, SMILES CC1=CN([C@H]2C[C@H](O)[C@@H](COP(=O)(O)OP(=O)(O)O[C@@H]3C[C@H](O)C(=O)[C@@H](C)O3)O2)C(=O)NC1=O
- NAD(P) (MNXM137; metacycM:NAD-P-OR-NOP), C21H25N7O14P2*, charge -1, SMILES [*]O[C@@H]1[C@H](O)[C@@H](COP(=O)([O-])OP(=O)([O-])OC[C@H]2O[C@@H]([N+]3=CC=CC(C(N)=O)=C3)[C@H](O)[C@@H]2O)O[C@H]1N1C=NC2=C(N)N=CN=C21
- NAD(P)H (MNXM162231; metacycM:NADH-P-OR-NOP), C21H26N7O14P2*, charge -2, SMILES [*]O[C@@H]1[C@H](O)[C@@H](COP(=O)([O-])OP(=O)([O-])OC[C@H]2O[C@@H](N3C=CCC(C(N)=O)=C3)[C@H](O)[C@@H]2O)O[C@H]1N1C=NC2=C1N=CN=C2N
- dTDP-2,6-dideoxy-D-glycero-hex-2-enos-4-ulose (MNXM162672; chebi:88119), C16H20N2O14P2, charge -2, SMILES CC1=CN([C@H]2C[C@H](O)[C@@H](COP(=O)([O-])OP(=O)([O-])O[C@@H]3C=C(O)C(=O)[C@@H](C)O3)O2)C(=O)NC1=O
EC numbers: 1.17.1; 1.17.1.-

The same reaction in each source database:
- MetaCyc RXN-12940: dTDP-4-dehydro-2,6-dideoxy-alpha-D-allose + NAD(P)+ <= dTDP-2,6-dideoxy-D-glycero-hex-2-enos-4-ulose + NAD(P)H + 2 H+
- ModelSEED rxn23261 (dTDP-(2R,6S)-6-hydroxy-2-methyl-3-oxo-3,6-dihydro-2H-pyran-4-olate 3-ketoreductase (dTDP-4-dehydro-2,6-dideoxy-alpha-D-allose-forming); RXN-12940.c): dTDP-4-dehydro-2,6-dideoxy-alpha-D-allose + NAD-P-OR-NOP = H+ + dTDP 1-ester with (6R)-5,6-dihydro-4-hydroxy-6-methyl-5-oxo-2H-pyran + NADH-P-OR-NOP
